MNXR168381: reaction in the MetaNetX namespace

Reaction: 1'-[1,2-di-(9Z,12Z-octadecadienoyl)-sn-glycero-3-phospho]-3'-[1-(9Z,12Z-octadecadienoyl)-2-hexadecanoyl-sn-glycero-3-phospho]-glycerol (MNXM1105591) + CoA (MNXM727276) = hexadecanoyl-CoA (MNXM1106160) + 1'-[1,2-di-(9Z,12Z-octadecadienoyl)-sn-glycero-3-phospho]-3'-[1-(9Z,12Z-octadecadienoyl)-sn-glycero-3-phospho]-glycerol (MNXM47066)
Mass and charge balanced.

The same reaction in each source database:
- Rhea 43680: 1'-[1,2-di-(9Z,12Z-octadecadienoyl)-sn-glycero-3-phospho]-3'-[1-(9Z,12Z-octadecadienoyl)-sn-glycero-3-phospho]-glycerol + hexadecanoyl-CoA = 1'-[1,2-di-(9Z,12Z-octadecadienoyl)-sn-glycero-3-phospho]-3'-[1-(9Z,12Z-octadecadienoyl)-2-hexadecanoyl-sn-glycero-3-phospho]-glycerol + CoA
